Pathway: lipoprotein biosynthesis (signal peptide cleavage)
Organism: Mycobacterium tuberculosis (strain ATCC 25618 / H37Rv)

Class: Protein modification

Member: Lipoprotein signal peptidase, gene lspA (Rv1539), UniProt P9WK99, EC 3.4.23.36
  Release of signal peptides from bacterial membrane prolipoproteins. Hydrolyzes -Xaa-Yaa-Zaa-|-(S,diacylglyceryl)Cys-, in which Xaa is hydrophobic (preferably Leu), and Yaa (Ala or Ser) and Zaa (Gly or Ala) have small, neutral side chains.
  Location: Cell membrane; Multi-pass membrane protein
  Evidence for the pathway: by sequence model
